Target: FBH1
Organism: Homo sapiens
Identifier: Q8NFZ0
Protein name: F-box DNA helicase 1

Regulation collected from pathway and interaction resources:
- PIM2 (Serine/threonine-protein kinase pim-2) acts on FBH1 [HPRD, PhosphoPoint, SPIKE; PMID 16169070, 16713569]
- Binding partners, no direction known: CUL1 [HINT, HPRD, InnateDB, SPIKE; PMID 11956208, 15118074, 16189514]; RBX1 [HINT, HPRD, SPIKE; PMID 15118074, 33961781, 11956208, 16189514]; RPL13A [HPRD, SPIKE; PMID 16169070]; SKP1 [HINT, HPRD, InnateDB, Lit-BM-17, SPIKE; PMID 11956208, 15118074, 33961781, 23319600, 27705803, 16189514]

Intercellular roles and location: intracellular, transmembrane